Regulon: IscR regulon
Species: Burkholderia glumae BGR1
Database: RegPrecise 3
Biological process: Iron-sulfur cluster biogenesis
Effector: Iron-sulfur cluster redox state
Regulator family: Rrf2
Regulator locus tag: bglu_1g24710
Regulog: IscR - Burkholderia
Regulator type: Transcription factor
Regulation mode: activator (repressor)
Size: 8 genes in 1 operons
Method: comparative genomics reconstruction; positions are relative to the first gene's start codon

Regulated operons:
Operon iscR-iscS-iscU-iscA-hscB-hscA-fdx-yfhJ
  Sites: ATACTTGACTAAAAATGTCAGATAT at -68 (score 6.9); ATACTTGACCAAAATCGTCAAGATT at -41 (score 7.8)
  iscR (bglu_1g24710): Iron-sulfur cluster regulator IscR
  iscS (bglu_1g24700): Cysteine desulfurase (EC 2.8.1.7), IscS subfamily
  iscU (bglu_1g24690): Iron-sulfur cluster assembly scaffold protein IscU
  iscA (bglu_1g24680): Iron binding protein IscA for iron-sulfur cluster assembly
  hscB (bglu_1g24670): Chaperone protein HscB
  hscA (bglu_1g24660): Chaperone protein HscA
  fdx (bglu_1g24650): Ferredoxin, 2Fe-2S type, ISC system
  yfhJ (bglu_1g24640): putative Fe-S cluster assembly protein
